The Uncharacterized Bacterial 5 TMS Protein-1 (UBP1) Family (TC 9.B.238)

Transporter Classification Database family. Class 9: Incompletely Characterized Transport Systems; subclass 9.B: Putative transport proteins. 13 transport systems.

9.B.238.1.1  Uncharacterized protein of 244 aas and 5 N-terminal TMSs. This protein resembles (e-8) the ABC membrane protein with TC# 2.A.1.103.7 and therefore may be an ABC membrane constituent.
  Example: UP of Candidatus Beckwithbacteria bacterium
  Protein: AKM78978 - AKM78978.1 hypothetical protein UY43_C0001G0231 - Candidatus Beckwithbacteria bacterium GW2011_GWC1_49_16 - 5 TMS

9.B.238.1.2  Uncharacterized protein of 247 aas and 5 N-terminal TMSs.
  Example: UP of Candidatus Roizmanbacteria bacterium
  Protein: OGK21971.1 - hypothetical protein A3C23_00360 - Candidatus Roizmanbacteria bacterium RIFCSPHIGHO2_02_FULL_37_13b - 5 TMS

9.B.238.1.3  Uncharacterized protein of 218 aas and 5 TMSs.
  Example: UP of Microgenomates bacterium
  Protein: KXK07692.1 - hypothetical protein UZ21_OP11001000914 - Microgenomates bacterium OLB22 - 4 TMS

9.B.238.2.1  Histidine kinase of 399 aas and 5 TMSs.
  Example: HK of Kordia sp.
  Protein: PHS04621.1 - histidine kinase - Kordia sp. - 5 TMS

9.B.238.2.2  Sensor histidine kinase of 402 aas and 5 N-terminal TMSs.
  Example: HK of Pricia antarctica
  Protein: WP_091873689.1 - sensor histidine kinase - Pricia antarctica - 5 TMS

9.B.238.3.1  Hybrid sensor histidine kinase/response regulator of 568 aas and 6 TMSs.
  Example: HK of Balneola vulgaris
  Protein: WP_018128393.1 - hybrid sensor histidine kinase/response regulator - Balneola vulgaris - 7 TMS

9.B.238.3.2  HAMP domain sensor kinase of 511 aas, with an N-terminal transmembrane domain with 6 TMSs.
  Example: SK of Shinella sp. HZN7
  Protein: WP_064329934.1 - HAMP domain-containing histidine kinase - Shinella sp. HZN7 - 6 TMS

9.B.238.3.3  HAMP domain-containing histidine kinase of 768 aas and 5 TMSs in a 1 (N-terminal) + 4 (central) TMS arrangement.
  Example: Sensor Kinase of Anaerocolumna sp.
  Protein: WP_161837784 - WP_161837784.1 HAMP domain-containing histidine kinase - Anaerocolumna sedimenticola - 5 TMS

9.B.238.3.4  Uncharacterized protein of 435 aas and 7 N-terminal TMSs.
  Example: UP of Enhydrobacter sp.
  Protein: WP_159769571.1 - hypothetical protein - Enhydrobacter sp. 8BJ - 7 TMS

9.B.238.3.5  Integral membrane histidine sensor kinase, DesK or YocF, with 370 aas and 5 or 6 N-terminal TMSs plus a C-terminal kinase domain. It aligns with residues 20 - 420 of the histidine kinase with TC# 9.B.238.3.1. It is a member of the two-component regulatory system DesR/DesK (Albanesi et al. 2004), responsible for cold induction of the des gene coding for the Delta5 acyl-lipid desaturase (Aguilar et al. 2001). It acts as a sensor of membrane fluidity (Cybulski et al. 2002) and probably activates DesR by phosphorylation (Hunger et al. 2004). The transmembrane region triggers phosphorylation of the catalytic domain as soon as the membrane lipids rigidify. Interhelical H-bonds modulate its activity (Almada et al. 2021).
  Example: DesK of Bacillus subtilis
  Substrates: protein polypeptide chain, ATP
  Protein: desK (O34757) - Sensor histidine kinase DesK - Bacillus subtilis (strain 168) - 5 TMS - Cell membrane / Multi-pass membrane protein

9.B.238.3.6  Drug sensory protein A, Dfr, Hik33, NblS, Syny4, a histidine kinase of 642 aas and 4 - 7 TMSs in a 2 + 2 or 3 + 3 + 1 TMS arrangement. It is a cell wall metabolism sensor histidine kinase, also called WalK. The transmembrane domains govern temperature responses, whereas the PAS domain may be involved in regulation of downstream gene expression in a light-dependent manner (Leusenko et al. 2023).
  Example: Dfr of Synechocystis sp. PCC 6714
  Protein: AIE75112 - AIE75112.1 drug sensory protein A - Synechocystis sp. PCC 6714 - 3 TMS

9.B.238.3.7  Arabidopsis histidine kinase 4, AtHK4; Cytokinin receptor; CYTOKININ RESPONSE PROTWIN 1; AtCRE1; Cytokinin receptor CRE1; Phosphoprotein phosphatase AHK4 of 1080 aas with 2 TMSs at about residues 130 and 430.
  Example: HK4 of Arabidopsis thaliana
  Protein: AHK4 (Q9C5U0) - Histidine kinase 4 - Arabidopsis thaliana (Mouse-ear cress) - 2 TMS - Endoplasmic reticulum membrane / Multi-pass membrane protein

9.B.238.3.8  
  Substrates: methane
  Protein: Q7WZ30